Regulon: ZAP1 regulon
Species: Saccharomyces cerevisiae S288C
Database: Gene Ontology annotations (SGD)
Regulator gene: S000003592, Zap1p

Activated targets (2):
- PAH1 (S000004775), phosphatidate phosphatase PAH1: target of DNA-binding transcription factor activity, RNA polymerase II-specific, direct assay, during or as part of cellular response to zinc ion starvation, PMID 22128164; target of positive regulation of transcription by RNA polymerase II, direct assay, during or as part of cellular response to zinc ion starvation, PMID 22128164
- FET4 (S000004938), Fet4p: target of positive regulation of transcription by RNA polymerase II, mutant phenotype, during or as part of cellular response to zinc ion starvation, PMID 12095998

Targets with no stated sign (3):
- ZRT1 (S000003224), high-affinity Zn(2+) transporter ZRT1: target of regulation of transcription by RNA polymerase II, mutant phenotype, during or as part of cellular response to zinc ion starvation, PMID 9271382; target of regulation of transcription by RNA polymerase II, mutant phenotype, during or as part of cellular response to zinc ion starvation, PMID 9786867
- ZRT2 (S000004120), low-affinity Zn(2+) transporter ZRT2: target of regulation of transcription by RNA polymerase II, mutant phenotype, during or as part of cellular response to zinc ion starvation, PMID 9271382; target of regulation of transcription by RNA polymerase II, mutant phenotype, during or as part of cellular response to zinc ion starvation, PMID 9786867
- ZAP1 (S000003592), Zap1p: target of regulation of transcription by RNA polymerase II, mutant phenotype, during or as part of cellular response to zinc ion starvation, PMID 9786867
